CHERP (calcium homeostasis endoplasmic reticulum protein)
Signalling relations curated in SPIKE. Organism: Homo sapiens.

Interacts with: WBP4 [PMID 16055720]